Reaction: R'NH2 (MNXM168966) + an aldehyde (MNXM277) + H2O2 (MNXM732620) = a secondary aliphatic amine (MNXM731502) + O2 (MNXM735438) + H2O (WATER)
Not balanced or not checked.
Compounds:
- R'NH2 (MNXM168966; keggC:C21300), H5N*, charge 0, SMILES [H]N([H])[*]([H])([H])[H]
- an aldehyde (MNXM277; chebi:17478), CHO*, charge 0, SMILES [*]C=O
- H2O2 (MNXM732620; chebi:16240), H2O2, charge 0, SMILES [H]OO[H]
- a secondary aliphatic amine (MNXM731502; chebi:58855), CH4N*2, charge 1, SMILES [*]C[NH2+][*]
- O2 (MNXM735438; chebi:15379), O2, charge 0, SMILES O=O
- H2O (WATER; mnx:WATER), H2O, charge 0, SMILES [H]O[H]

The same reaction in each source database:
- KEGG: RCH2NHR' + H2O + Oxygen <=> Aldehyde + R'NH2 + Hydrogen peroxide

Names: RCH2NHR':oxygen oxidoreductase (deaminating); monoamine oxidase
EC numbers: 1.4.3.4 (monoamine oxidase)
Source identifiers: KEGG R11354
MetaNetX MNXR114651
